Clps, colipase, pancreatic (Rattus norvegicus)
==============================================

Lipid-related gene in the LIPID MAPS Proteome Database (LMP012546). Gene ID 25680. UniProt P17084.

Synonyms: COLQ;
Alternate names: colipase;
Map Location: 20p12
Summary: restores activity to pancreatic lipase after enzyme inhbition by bile salts [RGD, Feb 2006]
Function: Colipase is a cofactor of pancreatic lipase. It allows the lipase to anchor itself to the lipid-water interface. Without colipase the enzyme is washed off by bile salts, which have an inhibitory effect on the lipase.
Function: Enterostatin has a biological activity as a satiety signal
Similarity: Belongs to the colipase family. {ECO:0000255 PROSITE- ProRule:PRU00674}.
Subcellular Location: Secreted.
Subunit: Forms a 1:1 stoichiometric complex with pancreatic lipase
Tissue Specificity: Expressed by the pancreas.
KEGG pathways: Fat digestion and absorption
GO function: enzyme activator activity (IDA)
GO process: digestion (IEA); lipid catabolic process (IEA); positive regulation of catalytic activity (IDA); post-embryonic development (IEP); response to food (IEP)
GO component: extracellular region (IEA)
Domains: Colipase; Colipase, C-terminal; Colipase, N-terminal; Colipase, conserved site